Arylamine N-acetyltransferase 2 (gene NAT2, UniProt A4Z6U9, HMDBP09132, locus 8p22)

Organism: Homo sapiens
Type: enzyme
General function: Involved in acetyltransferase activity
Domains: Acetyltransf_2 (PF00797)

Reactions
Acetyl-CoA+an arylamine = Coenzyme A+an N-acetylarylamine (experimental data)
Paraxanthine = 5-Acetylamino-6-formylamino-3-methyluracil (experimental data; R07940)
reaction R08036 (experimental data)
reaction R08248 (experimental data)
reaction R08250 (experimental data)

Associated metabolites
Aniline; 3-Aminosalicylic acid

Gene Ontology
Function: catalytic activity; transferase activity; transferase activity, transferring acyl groups; transferase activity, transferring acyl groups other than amino-acyl groups; acyltransferase activity; acetyltransferase activity
Process: metabolic process

References
PMID 18304320